Pathway: L-histidine biosynthesis
Organism: Methanococcus vannielii

Class: Amino-acid biosynthesis

Sub-pathway: L-histidine from 5-phospho-alpha-D-ribose 1-diphosphate
Step 3 of 9: Phosphoribosyl-AMP cyclohydrolase, gene hisI, UniProt Q50837, EC 3.5.4.19
  1-(5-phospho-beta-D-ribosyl)-5'-AMP + H2O = 1-(5-phospho-beta-D-ribosyl)-5-[(5-phospho-beta-D-ribosylamino)methylideneamino]imidazole-4-carboxamide [RHEA:20049] PMID:9931020
  Cofactors: Mg(2+), Zn(2+)
  Regulation: Reversibly inhibited by EDTA and free zinc ions. Enzyme is inactivated by dialysis against 1,10-phenanthroline, which is a zinc specific chelator.
  Location: Cytoplasm
  Function: Catalyzes the hydrolysis of the adenine ring of phosphoribosyl-AMP.
  Evidence for the pathway: experimental (PMID:9931020)
Step 4 of 9: 1-(5-phosphoribosyl)-5-[(5-phosphoribosylamino)methylideneamino] imidazole-4-carboxamide isomerase, gene hisA, UniProt P05324, EC 5.3.1.16
  1-(5-phospho-beta-D-ribosyl)-5-[(5-phospho-beta-D-ribosylamino)methylideneamino]imidazole-4-carboxamide = 5-[(5-phospho-1-deoxy-D-ribulos-1-ylimino)methylamino]-1-(5-phospho-beta-D-ribosyl)imidazole-4-carboxamide [RHEA:15469]
  Location: Cytoplasm
